Organism: Acidothermus cellulolyticus (strain ATCC 43068 / DSM 8971 / 11B)

Member: GTP 3',8-cyclase, gene moaA (Acel_1648), UniProt A0LVG0, EC 4.1.99.22
  GTP + AH2 + S-adenosyl-L-methionine = (8S)-3',8-cyclo-7,8-dihydroguanosine 5'-triphosphate + 5'-deoxyadenosine + L-methionine + A + H(+) [RHEA:49576]
  Cofactors: [4Fe-4S] cluster
  Evidence for the pathway: by sequence model

Pathway: molybdopterin biosynthesis (cofactor biosynthesis) in Acidothermus cellulolyticus (strain ATCC 43068 / DSM 8971 / 11B).
